A biochemical reaction

## Equation
Ascorbate + Hydrogen peroxide <=> Dehydroascorbate + 2 H2O

## Compounds
  H2O (C00001, H2O)
  Hydrogen peroxide (C00027, H2O2)
  Ascorbate (C00072, C6H8O6)
  Dehydroascorbate (C05422, C6H6O6)

## Substrate-product pairs
  Ascorbate / Dehydroascorbate (RC00092)

## Pathways
  Glutathione metabolism (map00480)
  Metabolic pathways (map01100)

The reaction described above: L-ascorbate:hydrogen-peroxide oxidoreductase
KEGG reaction R00644

## Enzymes
  L-ascorbate peroxidase (EC 1.11.1.11)

## Orthologs
  L-ascorbate peroxidase (K00434): Arabidopsis APX1, TAPX, APX2, SAPX, APX6, APX3, APX5

## Cross-references
  RHEA: 22999
